CCR2: innate immunity interactions
Curated in InnateDB. Organism: Homo sapiens.

- CCL16 (LEC) physically associates with CCR2 (physical association). unspecified method, PMID 11470772
- CCL16 physically associates with CCR2 (physical association). competition binding, PMID 11470772
- CCL26 physically associates with CCR2 (physical association). competition binding, precursor B cell, PMID 12689946
- CCR2 physically associates with CCL11 (eotaxin) (physical association; CCL11 DNA). competition binding, monocyte, peripheral blood, PMID 11264152
- CCR2 physically associates with CCL11 (eotaxin) (physical association; CCL11 DNA). competition binding, pre-B-I cell, pre-B-lymphocyte, PMID 11264152
- CCR2 physically associates with CCR2 (physical association). bioluminescence resonance energy transfer, epithelial cell, embryonic kidney cell line, PMID 19758998
- CCR2 physically associates with CXCR4 (physical association). bioluminescence resonance energy transfer, epithelial cell, embryonic kidney cell line, PMID 19758998
- CCR5 physically associates with CCR2 (physical association). bioluminescence resonance energy transfer, epithelial cell, embryonic kidney cell line, PMID 16467191
- CCR5 physically associates with CCR2 (physical association). bioluminescence resonance energy transfer, epithelial cell, embryonic kidney cell line, PMID 19758998
- GATA3 physically associates with the CCR2 gene (physical association). chromatin immunoprecipitation assay, T-helper 1 cell, peripheral blood, PMID 23232398
- GATA3 physically associates with the CCR2 gene (physical association). chromatin immunoprecipitation assay, T-helper 2 cell, peripheral blood, PMID 23232398
- TBX21 (T-bet) physically associates with the CCR2 gene (physical association). chromatin immunoprecipitation assay, T-helper 1 cell, peripheral blood, PMID 23232398